Curated chemical-gene interactions, Comparative Toxicogenomics Database
Organism: Rattus norvegicus

Effects on cell and tissue processes:
- [nonylphenol affects fatty acid metabolic process] which results in decreased abundance of the compound, in Uterus (PMID 29641977)
- [nonylphenol affects fatty acid metabolic process] which results in increased abundance of the compound, in Urine (PMID 29641977)
- [nonylphenol affects fatty acid metabolic process] which results in increased abundance of the compound, in Serum (PMID 29641977)

Compound: indole-3-acetonitrile (MeSH C016516)
